MNXR174318: 1,4-alpha-D-glucan maltotriohydrolase

Reaction: alpha-maltotriose = H2O
Not balanced or not checked.
Compounds:
- alpha-maltotriose (MNXM1104527; chebi:27931), C18H32O16, charge 0, SMILES OC[C@H]1O[C@H](O[C@H]2[C@H](O)[C@@H](O)[C@@H](O[C@H]3[C@H](O)[C@@H](O)[C@@H](O)O[C@@H]3CO)O[C@@H]2CO)[C@H](O)[C@@H](O)[C@@H]1O
- H2O (WATER; mnx:WATER), H2O, charge 0, SMILES [H]O[H]
EC numbers: 3.2.1.116 (glucan 1,4-alpha-maltotriohydrolase)

The same reaction in each source database:
- ModelSEED rxn17904 (1,4-alpha-D-glucan maltotriohydrolase; 3.2.1.116-RXN.c; 4-alpha-D-glucan maltotriohydrolase; exo-maltotriohydrolase; glucan 1,4-alpha-maltotriohydrolase; maltotriohydrolase): H2O = Amylotriose
